SH3BP4 (Homo sapiens): relations recorded in PhosphoSitePlus

SH3BP4 has its phosphorylation controlled by AKT1 [PMID 17494752, 18669648, 19276368, 19351860, 19651622, 19664995 and 21 more].